MNXR198705: urocanate hydratase

Reaction: trans-urocanate + H2O = 4-imidazolone-5-propanoate
Mass and charge balanced.
EC numbers: 4.2.1.49 (urocanate hydratase)

The same reaction in each source database:
- Rhea 13101: 4-imidazolone-5-propanoate = trans-urocanate + H2O
- VMH URCN: Water + Urocanate => 4-Imidazolone-5-propanoate
